A KEGG ortholog group

[Pathways]
Wnt signaling pathway (map04310)

[Functional classification]
KEGG Orthology (KO) > Brite Hierarchies > Protein families: genetic information processing > Membrane trafficking
Membrane trafficking > Endocytosis > Others > Insulin-like growth factor-binding proteins

This ortholog is CCN family member 4.
KEGG ortholog K22471
Symbol: CCN4, WISP1

[Genes in model organisms]
Homo sapiens (human): CCN4
Mus musculus (house mouse): Ccn4
Rattus norvegicus (rat): Ccn4
Danio rerio (zebrafish): ccn4a, ccn4b

[Cross-references]
GO: 0005520 0005178 0008201

[References]
Pennica D et al. WISP genes are members of the connective tissue growth factor family that are up-regulated in wnt-1-transformed cells and aberrantly expressed in human colon tumors. Proc Natl Acad Sci U S A 95:14717-22 (1998) PMID:9843955
